Relations of Homo sapiens RPAP3 in PhosphoSitePlus, through Pathway Commons

RPAP3 has its phosphorylation controlled by CSNK2A1 [PMID 18077418, 18669648, 19651622, 20068231, 20071362, 20363803 and 14 more].